One subsystem of iEcHS_1320, a genome-scale metabolic model of Escherichia coli HS: 49 reactions and 89 genes.

1. ATP synthase (four protons for one ATP) (periplasm), EC 3.6.3.14
   ADP [cytosol] + 4 H+ [periplasm] + Phosphate [cytosol] <=> ATP [cytosol] + H2O [cytosol] + 3 H+ [cytosol]
   Genes: ((atpF [EcHS_A3952] and atpE [EcHS_A3953] and atpB [EcHS_A3954]) and (atpC [EcHS_A3947] and atpD [EcHS_A3948] and atpG [EcHS_A3949] and atpA [EcHS_A3950] and atpH [EcHS_A3951]) and atpI [EcHS_A3955]) or ((atpF [EcHS_A3952] and atpE [EcHS_A3953] and atpB [EcHS_A3954]) and (atpC [EcHS_A3947] and atpD [EcHS_A3948] and atpG [EcHS_A3949] and atpA [EcHS_A3950] and atpH [EcHS_A3951]))

2. Gamma-butyrobetainyl-CoA: carnitine CoA transferase, EC 2.8.3.21
   Gamma-butyrobetainyl-CoA + L-Carnitine <=> L-Carnitinyl-CoA + Gamma-butyrobetaine  (cytosol)
   Genes: caiB [EcHS_A0042]

3. Carnitine-CoA racemase, EC 5.1.1
   L-Carnitinyl-CoA <=> D-carnitinyl-CoA  (cytosol)
   Genes: caiD [EcHS_A0040]

4. Crotonobetainyl-CoA: carnitine CoA transferase, EC 2.8.3.21
   L-Carnitine + Crotonobetainyl-CoA <=> L-Carnitinyl-CoA + Crotonobetaine  (cytosol)
   Genes: caiB [EcHS_A0042]

5. Carnityl-CoA dehydratse, EC 4.2.1.149
   L-Carnitinyl-CoA <=> Crotonobetainyl-CoA + H2O  (cytosol)
   Genes: caiD [EcHS_A0040]

6. Crotonobetaine-CoA Ligase
   ATP + CoA + Crotonobetaine => ADP + Crotonobetainyl-CoA + Phosphate  (cytosol)
   Genes: EcHS_A0041

7. Carnitine-CoA Ligase
   ATP + CoA + L-Carnitine => ADP + L-Carnitinyl-CoA + Phosphate  (cytosol)
   Genes: EcHS_A0041

8. D-Carnitine-CoA Ligase
   ATP + CoA + D-Carnitine => ADP + D-carnitinyl-CoA + Phosphate  (cytosol)
   Genes: EcHS_A0041

9. Cytochrome oxidase bd (ubiquinol-8: 2 protons) (periplasm)
   2 H+ [cytosol] + 0.5 O2 [cytosol] + Ubiquinol-8 [cytosol] => H2O [cytosol] + 2 H+ [periplasm] + Ubiquinone-8 [cytosol]
   Genes: appC [EcHS_A1086] and appB [EcHS_A1087]

10. Cytochrome oxidase bo3 (ubiquinol-8: 4 protons) (periplasm)
   4 H+ [cytosol] + 0.5 O2 [cytosol] + Ubiquinol-8 [cytosol] => H2O [cytosol] + 4 H+ [periplasm] + Ubiquinone-8 [cytosol]
   Genes: cyoD [EcHS_A0504] and cyoC [EcHS_A0505] and cyoB [EcHS_A0506] and cyoA [EcHS_A0507]

11. Formate dehydrogenase (quinone-8) (periplasm)
   Formate [periplasm] + 2 H+ [cytosol] + Ubiquinone-8 [cytosol] => CO2 [periplasm] + H+ [periplasm] + Ubiquinol-8 [cytosol]
   Genes: (fdoI [EcHS_A4120] and fdoH [EcHS_A4121] and fdnG [EcHS_A1557]) or (fdnG [EcHS_A1557] and fdnH [EcHS_A1558] and fdnI [EcHS_A1559])

12. Glucose dehydrogenase (ubiquinone-8 as acceptor) (periplasm)
   D-Glucose [periplasm] + H2O [periplasm] + Ubiquinone-8 [cytosol] => D-Gluconate [periplasm] + H+ [periplasm] + Ubiquinol-8 [cytosol]
   Genes: gcd [EcHS_A0128] or yliI

13. Glycerol-3-phosphate dehydrogenase (ubiquinone-8)
   Glycerol 3-phosphate + Ubiquinone-8 => Dihydroxyacetone phosphate + Ubiquinol-8  (cytosol)
   Genes: (glpA [EcHS_A2382] and glpB [EcHS_A2383] and glpC [EcHS_A2384]) or glpD [EcHS_A3623]

14. Hydrogenase (ubiquinone-8: 2 protons) (periplasm)
   Hydrogen [cytosol] + 2 H+ [cytosol] + Ubiquinone-8 [cytosol] => 2 H+ [periplasm] + Ubiquinol-8 [cytosol]
   Genes: (hyaA [EcHS_A1080] and hyaB [EcHS_A1081] and hyaC [EcHS_A1082]) or (hybC [EcHS_A3174] and hybB [EcHS_A3175] and hybA [EcHS_A3176] and hyb0 [EcHS_A3177]) or (hycG [EcHS_A2855] and hycF [EcHS_A2856] and EcHS_A2621 and hycD [EcHS_A2858] and hycC [EcHS_A2859] and hycB [EcHS_A2860])

15. L-Lactate dehydrogenase (ubiquinone), EC 1.1.2.3
   L-Lactate + Ubiquinone-8 => Pyruvate + Ubiquinol-8  (cytosol)
   Genes: lldD [EcHS_A3817] or (EcHS_A0359 and EcHS_A0360 and EcHS_A0361)

16. Pyruvate oxidase
   H2O + Pyruvate + Ubiquinone-8 => Acetate + CO2 + Ubiquinol-8  (cytosol)
   Genes: poxB [EcHS_A0975]

17. D-lactate dehydrogenase
   D-Lactate + Ubiquinone-8 => Pyruvate + Ubiquinol-8  (cytosol)
   Genes: dld [EcHS_A2268]

18. NADH dehydrogenase (ubiquinone-8 )
   H+ + NADH + Ubiquinone-8 => NAD+ + Ubiquinol-8  (cytosol)
   Genes: ndh [EcHS_A1232]

19. NADPH Quinone Reductase (Ubiquinone-8)
   H+ + NADPH + Ubiquinone-8 => NADP+ + Ubiquinol-8  (cytosol)
   Genes: mdaB [EcHS_A3206]

20. NAD transhydrogenase, EC 1.6.1.3, 1.6.1.2, 1.6.1.1
   NAD+ + NADPH => NADH + NADP+  (cytosol)
   Genes: sthA [EcHS_A4196] or (EcHS_A1676 and pntA [EcHS_A1677])

21. NADH dehydrogenase (ubiquinone-8 & 3 protons) (periplasm), EC 1.6.5.3
   4 H+ [cytosol] + NADH [cytosol] + Ubiquinone-8 [cytosol] => 3 H+ [periplasm] + NAD+ [cytosol] + Ubiquinol-8 [cytosol]
   Genes: nuoN [EcHS_A2425] and nuoM [EcHS_A2426] and nuoL [EcHS_A2427] and nuoK [EcHS_A2428] and nuoJ [EcHS_A2429] and nuoI [EcHS_A2430] and nuoH [EcHS_A2431] and nuoG [EcHS_A2432] and nuoF [EcHS_A2433] and nuoE [EcHS_A2434] and nuoC [EcHS_A2435] and nuoB [EcHS_A2436] and nuoA [EcHS_A2437]

22. Nitrate reductase (Ubiquinol-8) (periplasm)
   2 H+ [cytosol] + Nitrate [cytosol] + Ubiquinol-8 [cytosol] => H2O [cytosol] + 2 H+ [periplasm] + Nitrite [cytosol] + Ubiquinone-8 [cytosol]
   Genes: (narI1 [EcHS_A1549] and narW [EcHS_A1550] and narH [EcHS_A1335] and narG [EcHS_A1334]) or (narG [EcHS_A1334] and narH [EcHS_A1335] and narJ [EcHS_A1336] and narI2 [EcHS_A1337])

23. Nitrite Reductase (NADH), EC 1.7.1.4, 1.7.1.15
   5 H+ + 3 NADH + Nitrite => 2 H2O + 3 NAD+ + Ammonium  (cytosol)
   Genes: nirB [EcHS_A3561] and nirD [EcHS_A3562]

24. Polyphosphate kinase
   ATP + Diphosphate <=> ADP + Inorganic triphosphate  (cytosol)
   Genes: ppk [EcHS_A2636]

25. Polyphosphate kinase
   ATP + Phosphate <=> ADP + Diphosphate  (cytosol)
   Genes: ppk [EcHS_A2636]

26. Quinol monooxygenase (Ubiquinol-8)
   2 O2 + Ubiquinol-8 => 2 H+ + 2 Superoxide anion + Ubiquinone-8  (cytosol)
   Genes: ygiN [EcHS_A3207]

27. Succinate dehydrogenase (irreversible)
   Ubiquinone-8 + Succinate => Fumarate + Ubiquinol-8  (cytosol)
   Genes: sdhC [EcHS_A0769] and sdhD [EcHS_A0770] and sdhA [EcHS_A0771] and sdhB [EcHS_A0772]

28. Thioredoxin reductase (NADPH), EC 1.8.1.9, 1.6.4.5
   H+ + NADPH + Oxidized thioredoxin => NADP+ + Reduced thioredoxin  (cytosol)
   Genes: (trx [EcHS_A3997] and trxB [EcHS_A0992]) or (trxB [EcHS_A0992] and EcHS_A2739)

29. NAD(P) transhydrogenase (periplasm), EC 1.6.1.1
   2 H+ [periplasm] + NADH [cytosol] + NADP+ [cytosol] => 2 H+ [cytosol] + NAD+ [cytosol] + NADPH [cytosol]
   Genes: EcHS_A1676 and pntA [EcHS_A1677]

30. Cytochrome oxidase bd (menaquinol-8: 2 protons) (periplasm)
   2 H+ [cytosol] + Menaquinol 8 [cytosol] + 0.5 O2 [cytosol] => H2O [cytosol] + 2 H+ [periplasm] + Menaquinone 8 [cytosol]
   Genes: appC [EcHS_A1086] and appB [EcHS_A1087]

31. Formate Dehydrogenase (menaquinone-8) (periplasm)
   Formate [periplasm] + 2 H+ [cytosol] + Menaquinone 8 [cytosol] => CO2 [periplasm] + H+ [periplasm] + Menaquinol 8 [cytosol]
   Genes: (fdnG [EcHS_A1557] and fdnH [EcHS_A1558] and fdnI [EcHS_A1559]) or (fdoI [EcHS_A4120] and fdoH [EcHS_A4121] and fdnG [EcHS_A1557])

32. Dimethyl sulfoxide reductase (Menaquinol 8)
   Dimethyl sulfoxide + Menaquinol 8 => Dimethyl sulfide + H2O + Menaquinone 8  (cytosol)
   Genes: ynfE [EcHS_A1660] and EcHS_A1661 and dmsB1 [EcHS_A1662] and dmsC2 [EcHS_A1663]

33. Glycerol-3-phosphate dehydrogenase (menaquinone-8)
   Glycerol 3-phosphate + Menaquinone 8 => Dihydroxyacetone phosphate + Menaquinol 8  (cytosol)
   Genes: glpA [EcHS_A2382] and glpB [EcHS_A2383] and glpC [EcHS_A2384]

34. Nitrate reductase (Menaquinol-8) (periplasm)
   2 H+ [cytosol] + Menaquinol 8 [cytosol] + Nitrate [cytosol] => H2O [cytosol] + 2 H+ [periplasm] + Menaquinone 8 [cytosol] + Nitrite [cytosol]
   Genes: (narI1 [EcHS_A1549] and narW [EcHS_A1550] and narH [EcHS_A1335] and narG [EcHS_A1334]) or (narG [EcHS_A1334] and narH [EcHS_A1335] and narJ [EcHS_A1336] and narI2 [EcHS_A1337])

35. Hydrogenase (menaquinone8: 2 protons) (periplasm)
   Hydrogen [cytosol] + 2 H+ [cytosol] + Menaquinone 8 [cytosol] => 2 H+ [periplasm] + Menaquinol 8 [cytosol]
   Genes: (hyaA [EcHS_A1080] and hyaB [EcHS_A1081] and hyaC [EcHS_A1082]) or (hybC [EcHS_A3174] and hybB [EcHS_A3175] and hybA [EcHS_A3176] and hyb0 [EcHS_A3177])

36. Quinol monooxygenase (menaquinol 8)
   Menaquinol 8 + 2 O2 => 2 H+ + Menaquinone 8 + 2 Superoxide anion  (cytosol)
   Genes: ygiN [EcHS_A3207]

37. L-Lactate dehydrogenase (menaquinone), EC 1.1.2.3
   L-Lactate + Menaquinone 8 => Menaquinol 8 + Pyruvate  (cytosol)
   Genes: lldD [EcHS_A3817] or (EcHS_A0359 and EcHS_A0360 and EcHS_A0361)

38. Trimethylamine N-oxide reductase (menaquinol 8)
   H+ + Menaquinol 8 + Trimethylamine N-oxide => H2O + Menaquinone 8 + Trimethylamine  (cytosol)
   Genes: ynfE [EcHS_A1660] and EcHS_A1661 and dmsB1 [EcHS_A1662] and dmsC2 [EcHS_A1663]

39. NADH dehydrogenase (menaquinone-8 & 3 protons) (periplasm), EC 1.6.5.3
   4 H+ [cytosol] + Menaquinone 8 [cytosol] + NADH [cytosol] => 3 H+ [periplasm] + Menaquinol 8 [cytosol] + NAD+ [cytosol]
   Genes: nuoN [EcHS_A2425] and nuoM [EcHS_A2426] and nuoL [EcHS_A2427] and nuoK [EcHS_A2428] and nuoJ [EcHS_A2429] and nuoI [EcHS_A2430] and nuoH [EcHS_A2431] and nuoG [EcHS_A2432] and nuoF [EcHS_A2433] and nuoE [EcHS_A2434] and nuoC [EcHS_A2435] and nuoB [EcHS_A2436] and nuoA [EcHS_A2437]

40. Trimethylamine N-oxide reductase (menaquinol 8) (periplasm)
   H+ [periplasm] + Menaquinol 8 [cytosol] + Trimethylamine N-oxide [periplasm] => H2O [periplasm] + Menaquinone 8 [cytosol] + Trimethylamine [periplasm]
   Genes: torC [EcHS_A1107] and torA [EcHS_A1108]

41. NADPH Quinone Reductase (Menaquinone-8)
   H+ + Menaquinone 8 + NADPH => Menaquinol 8 + NADP+  (cytosol)
   Genes: mdaB [EcHS_A3206]

42. Dimethyl sulfoxide reductase (Menaquinol 8) (periplasm)
   Dimethyl sulfoxide [periplasm] + Menaquinol 8 [cytosol] => Dimethyl sulfide [periplasm] + H2O [periplasm] + Menaquinone 8 [cytosol]

43. NADH dehydrogenase (menaquinone-8 & 0 protons)
   H+ + Menaquinone 8 + NADH => Menaquinol 8 + NAD+  (cytosol)
   Genes: ndh [EcHS_A1232]

44. Glycerol-3-phosphate dehydrogenase (demethylmenaquinone-8), EC 1.1.99.5
   2-Demethylmenaquinone 8 + Glycerol 3-phosphate => 2-Demethylmenaquinol 8 + Dihydroxyacetone phosphate  (cytosol)
   Genes: glpA [EcHS_A2382] and glpB [EcHS_A2383] and glpC [EcHS_A2384]

45. Trimethylamine N-oxide reductase (demethylmenaquinol 8) (periplasm)
   2-Demethylmenaquinol 8 [cytosol] + H+ [periplasm] + Trimethylamine N-oxide [periplasm] => 2-Demethylmenaquinone 8 [cytosol] + H2O [periplasm] + Trimethylamine [periplasm]
   Genes: torC [EcHS_A1107] and torA [EcHS_A1108]

46. Hydrogenase (Demethylmenaquinone-8: 2 protons) (periplasm), EC 1.18.99.1
   2-Demethylmenaquinone 8 [cytosol] + Hydrogen [cytosol] + 2 H+ [cytosol] => 2-Demethylmenaquinol 8 [cytosol] + 2 H+ [periplasm]
   Genes: (hyaA [EcHS_A1080] and hyaB [EcHS_A1081] and hyaC [EcHS_A1082]) or (hybC [EcHS_A3174] and hybB [EcHS_A3175] and hybA [EcHS_A3176] and hyb0 [EcHS_A3177])

47. NADH dehydrogenase (demethylmenaquinone-8 & 3 protons) (periplasm), EC 1.6.5.3
   2-Demethylmenaquinone 8 [cytosol] + 4 H+ [cytosol] + NADH [cytosol] => 2-Demethylmenaquinol 8 [cytosol] + 3 H+ [periplasm] + NAD+ [cytosol]
   Genes: nuoN [EcHS_A2425] and nuoM [EcHS_A2426] and nuoL [EcHS_A2427] and nuoK [EcHS_A2428] and nuoJ [EcHS_A2429] and nuoI [EcHS_A2430] and nuoH [EcHS_A2431] and nuoG [EcHS_A2432] and nuoF [EcHS_A2433] and nuoE [EcHS_A2434] and nuoC [EcHS_A2435] and nuoB [EcHS_A2436] and nuoA [EcHS_A2437]

48. NADH dehydrogenase (demethylmenaquinone-8 & 0 protons)
   2-Demethylmenaquinone 8 + H+ + NADH => 2-Demethylmenaquinol 8 + NAD+  (cytosol)
   Genes: ndh [EcHS_A1232]

49. NADPH Quinone Reductase (2-Demethylmenaquinone-8)
   2-Demethylmenaquinone 8 + H+ + NADPH => 2-Demethylmenaquinol 8 + NADP+  (cytosol)
   Genes: mdaB [EcHS_A3206]

Subsystem: Oxidative Phosphorylation